TNRC6C: pathway-derived functional interactions
Reactome functional interaction network. Organism: Homo sapiens.

TNRC6C is functionally linked, without direction, to [same complex, same reaction, shared input] AGO1, AGO2, AGO3, AGO4, MOV10.
TNRC6C is functionally linked, without direction, to [same reaction, shared input] TNRC6A, TNRC6B.